Ortholog: protein mono-ADP-ribosyltransferase 10/14/15
KEGG ortholog K15261
Symbol: PARP10_14_15
EC: 2.4.2.-

## Functional classification
- KEGG Orthology (KO) > Not Included in Pathway or Brite > Unclassified: metabolism > Enzymes with EC numbers

## Genes in model organisms
- Homo sapiens (human): PARP15, PARP14, PARP10
- Mus musculus (house mouse): Parp14, Parp10
- Rattus norvegicus (rat): Parp10, Parp14
- Danio rerio (zebrafish): parp14rs3, 100332428, 110438850, parp14rs4, parp10, parp14rs1

## Cross-references
- GO: 1990404

## References
- Kleine H et al. Substrate-assisted catalysis by PARP10 limits its activity to mono-ADP-ribosylation. Mol Cell 32:57-69 (2008) doi:10.1016/j.molcel.2008.08.009
- Aguiar RC et al. B-aggressive lymphoma family proteins have unique domains that modulate transcription and exhibit poly(ADP-ribose) polymerase activity. J Biol Chem 280:33756-65 (2005) doi:10.1074/jbc.M505408200
